EC 5.4.99.17: squalene-hopene cyclase (BRENDA) (part 3 of 4)
Reaction: squalene + H2O = hopan-22-ol
Temperature optimum in Alicyclobacillus acidocaldarius: wild type and mutant enzymes [Dang 2000, Full 2000, Hoshino 2002, Sato 1999a, Sato 1999b, Sato 2002]; 50 °C (Y612F mutant) [Full 2000]; 60 °C (wild type enzyme) [Full 2000, Hoshino 2000]; 50 °C (F605A mutant) [Hoshino 2000]; 60 °C [Ochs 1990, Sato 1999b, Seckler 1986, Siedenburg 2011]; 55 °C (W258L mutant) [Sato 1999b]; 35-50 °C (mutant Q262G) [Sato 2004]; 45 °C (mutant F437A0) [Sato 2004]; 45 °C (mutant F437A) [Sato 2004]; 45-55 °C (mutant Q262A) [Sato 2004]; 50 °C (mutant E45A) [Sato 2004]; 50 °C (mutant P263A) [Sato 2004]; 50 °C (mutant P263G) [Sato 2004]; 50 °C (mutant R127Q) [Sato 2004]; 50 °C (mutant P263G, mutant P263A, mutant E45A, mutant R127Q) [Sato 2004]; 50-60 °C (mutantY267A) [Sato 2004]; 50-60 °C (mutant Y267A) [Sato 2004]; 55 °C (mutant E93A) [Sato 2004]; 55 °C (mutant W133A) [Sato 2004]; 55 °C (mutant E93A, mutant W133A) [Sato 2004]; 60 °C (wild-type) [Sato 2004]; 60 °C (mutant F434A) [Sato 2004]; 60 °C (mutant T41A) [Sato 2004]; 60 °C (wild-type, mutant T41A, mutant F434A) [Sato 2004]; 55 °C (wild-type) [Morikubo 2006]
Thermal stability in Alicyclobacillus acidocaldarius: 60 °C (wild type enzyme: 50% loss of activity after 120 min, D376E mutant: 50% loss of activity after 100 min) [Feil 1996]; 70 °C (stable for 10 min) [Full 2000]
Stability in Alicyclobacillus acidocaldarius: bicontinuous microemulsions can be used as reaction media for enzyme-catalysed reactions [Steudle 2015]
Crystal structure in Alicyclobacillus acidocaldarius: resolution of 2.0 Angstrom [Wendt 1999]; cocrystallization with 2-azasqualene [Reinert 2004]; complexes with 11 human oxidosqualene cyclase inhibitors produced by cocrystallization, elucidation of the structures by X-ray diffraction analyses [Lenhart 2003]
Cloning in Alicyclobacillus acidocaldarius: expression in Escherichia coli BL21 [Sato 2004]; expression in Escherichia coli [Reinert 2004, Cravotto 2004, Nakano 2004]; expression in Escherichia coli JM 105 [Lenhart 2003, Ceruti 2005]; expressed in Escherichia coli [Hoshino 2009]; DNA and amino acid sequence determination and analysis, sequence comparison, expression in Escherichia coli strain DH5alpha [Siedenburg 2011]; gene shc, DNA and amino acid sequence determination, expression in Escherichia coli [Siedenburg 2011]; expressed in Escherichia coli BL21(DE3) cells [Bastian 2017, Takahashi 2018]; expressed in Escherichia coli (DE3) cells [Kaneko 2018]
Purification in Alicyclobacillus acidocaldarius: wild type and mutants, homogeneity [Feil 1996]; homogeneity [Ochs 1990]; ion exchange and gel filtration [Reinert 2004]; native and/or recombinant enzyme, the enzyme in vivo is a membrane-associated protein and can be solubilized from cell extracts by nonionic detergents, such as Triton X-100 or octylthioglucopyranoside [Siedenburg 2011]; DEAE-Sephacel column chromatography [Bastian 2017]; SiO2 column chromatography [Takahashi 2018]
Application in Alicyclobacillus acidocaldarius: synthesis (production of unnatural polyprenoids and supranatural steroids by manipulation of the enzyme reaction by combination of substrate analogues) [Tanaka 2006]
Names used in Alicyclobacillus acidocaldarius: SHC [Sato 2004, Cravotto 2004, Lenhart 2003, Rocco 2003, Ceruti 2005, Nakano 2004, Schwab 2008, Hoshino 2009, Ermondi 2008, Cheng 2009, Siedenburg 2011, Siedenburg 2013, Seitz 2013, Hammer 2013, Yonemura 2012, Bastian 2017, Kaneko 2018, Steudle 2015, Takahashi 2018, Hammer 2015, Cheng 2016]; squalene-hopene cyclase [Sato 2004, Siedenburg 2011, Kaneko 2018, Steudle 2015, Takahashi 2018, Cheng 2016]; AacSHC [Seitz 2013]; squalene hopene cyclase [Hammer 2013, Bastian 2017, Hammer 2015]

Protein in Zymomonas mobilis: studied in [Douka 2001, Schmidt 1989, Siedenburg 2011]; shc (P33990), ZMO1548 (Q5NM88) [Siedenburg 2013]; gene ZMO1548 [Seitz 2013]; ZMO1548 (Q5NM88) (gene ZMO1548) [Seitz 2012, Hammer 2012]
Reaction and mechanism in Zymomonas mobilis: squalene = hop-22(29)-ene (catalytic mechanism, the initial reaction catalyzed is the protonation of the terminal double bond of squalene. The conserved DXDD motif of SHCs is essential for this protonation reaction, overview) [Siedenburg 2011]; squalene = hop-22(29)-ene (catalytic mechanism via Friedel-Crafts alkylation and substrate specificity, overview) [Hammer 2012]
Natural substrates and products in Zymomonas mobilis: squalene -> hop-22(29)-ene [Siedenburg 2011, Siedenburg 2013, Seitz 2013]; citronellal -> isopulegol (product: i.e. 2-isopropenyl-5-methyl-cyclohexanol) [Siedenburg 2013, Seitz 2013]; no activity with citronellal or isopulegol (2-isopropenyl-5-methyl-cyclohexanol) [Siedenburg 2013]; squalene -> hop-22(29)-ene + hopanol [Seitz 2012, Hammer 2012]
Substrates and products in Zymomonas mobilis: enzyme produces a wide variety of products due to lack of specificity; products: (not stated) [Douka 2001]; substrate specificity, detailed overview [Siedenburg 2011]; citronellal -> isopulegol (activity of mutant F438C, not of the wild-type enzyme; product: i.e. 2-isopropenyl-5-methyl-cyclohexanol) [Siedenburg 2013]; citronellal -> isopulegol (wild-type enzyme, and increased activity in mutant F486C; product: i.e. 2-isopropenyl-5-methyl-cyclohexanol) [Siedenburg 2013]; 3,7,11-trimethyldodeca-1,6,10-trien-3-ol -> (-)-caparrapioxide + (-)-8-epi-caparrapioxide [Seitz 2013]; farnesylacetone -> sclareoloxide [Seitz 2013]; geranylacetone -> (8aS)-2,5,5,8a-tetramethyl-4a,5,6,7,8,8a-hexahydro-4H-chromene [Seitz 2013]; homofarnesoic acid -> sclareolide [Seitz 2013]; homofarnesol -> ambroxan [Seitz 2013, Seitz 2012, Hammer 2012]; no activity with linalool and pseudoionone [Seitz 2013]; squalene -> hop-22(29)-ene + hopanol (the enzyme catalyzes cyclization of the linear triterpenoid squalene to hopene and hopanol by the class II mechanism) [Seitz 2013]; citronellal -> isopulegol (product: i.e. 2-isopropenyl-5-methyl-cyclohexanol) [Seitz 2012, Hammer 2012]; ZmoSHC1 shows cyclization of the non-natural substrates homofarnesol (C16) and citronellal (C10) in addition to hopene formation from squalene, substrate specificity, overview. ZmoSHC1 exhibits a shift of activity towards substrates of shorter chain lengths, displaying over 50fold higher conversion of homofarnesol and more than 2fold higher conversion of citronellal in comparison to squalene conversion [Seitz 2012]; farnesyl phenyl ether -> (4aS,5S,8aS)-1,1,4a,6-tetramethyl-5-(phenoxymethyl)-1,2,3,4,4a,5,8,8a-octahydronaphthalene + (4aS,4bR,10bR,12aS)-1,1,4a,10b-tetramethyl-2,3,4,4a,4b,5,10b,11,12,12a-decahydro-1H-naphtho[1,2-c]chromene [Hammer 2012]; geranyl phenyl ether -> (6aS,10aS)-7,7,10a-trimethyl-6a,7,8,9,10,10a-hexahydro-6H-benzo[c]chromene [Hammer 2012]; geranylgeranyl phenyl ether -> (14b)-8,13-dimethyl-14-(phenoxymethyl)podocarp-12-ene + (14b)-8-methyl-13-methylidene-14-(phenoxymethyl)podocarpane [Hammer 2012]; substrate specificity, overview. No activity with prenyl phenyl ether [Hammer 2012]
Activators (+) in Zymomonas mobilis: ethanol (1.6fold increase of activity when added to the enzyme test system at a concentration of 6%) [Schmidt 1989]; Propanol (1.6fold increase of activity when added to the enzyme test system at a concentration of 6%) [Schmidt 1989]
Specific activity in Zymomonas mobilis: 0.00000227 µmol/min/mg (crude extract) [Schmidt 1989]; enzyme activities in mg/ml of product with different substrates and at different enzyme concentrations, overview [Seitz 2013]
Function in Zymomonas mobilis: evolution (structure-function relationships of squalene-hopene cyclases, the DXDD motif, which is typical for all squalene-hopene cyclases, overview) [Siedenburg 2011]; metabolism (the enzyme is involved in biosynthesis of hopanoids, members of a large group of cyclic triterpenoic compounds that have important functions in many prokaryotic and eukaryotic organisms) [Siedenburg 2011]; structure-function relationships of squalene-hopene cyclases, overview [Siedenburg 2011]; physiological function (hopene and hopanol are prokaryotic steroid analogues and have important functions as membrane constituents) [Seitz 2013]; the enzyme catalyzes the cyclization of triterpenoids via cationic intermediates in one of the most complex reactions known in biochemistry [Seitz 2012]
Localisation in Zymomonas mobilis: membrane [Schmidt 1989]
Variants in Zymomonas mobilis: F438C (site-directed mutagenesis, the mutant performs interconversion of citronellal and isopulegol) [Siedenburg 2013]; F486C (site-directed mutagenesis, the mutant shows increased activity in interconversion of citronellal and isopulegol compared to the wild-type enzyme) [Siedenburg 2013]; W555A (site-directed mutagenesis, the mutant shows no squalene hopene cyclase activity, and low citronellal cyclase activity) [Siedenburg 2013]; W555C (site-directed mutagenesis, the mutant shows no squalene hopene cyclase activity, and low citronellal cyclase activity) [Siedenburg 2013]; W555D (site-directed mutagenesis, the mutant shows no squalene hopene cyclase activity, and moderate citronellal cyclase activity) [Siedenburg 2013]; W555E (site-directed mutagenesis, the mutant shows highly reduced squalene hopene cyclase activity, and low citronellal cyclase activity) [Siedenburg 2013]; W555F (site-directed mutagenesis, the mutant shows no squalene hopene cyclase activity, and higher citronellal cyclase activity) [Siedenburg 2013]; W555F (W555 is essential for hopene formation but W555Y and W555F have enhanced citronellal cyclase activity. All muteins of position W555 show abolished or strongly reduced hopene-forming activity compared to wild-type protein. W555Y is the only mutein with low but significant residual SHC activity) [Siedenburg 2013]; W555G (site-directed mutagenesis, the mutant shows no squalene hopene cyclase activity, and low citronellal cyclase activity) [Siedenburg 2013]; W555H (site-directed mutagenesis, the mutant shows no squalene hopene cyclase activity, and moderate citronellal cyclase activity) [Siedenburg 2013]; W555I (site-directed mutagenesis, the mutant shows no squalene hopene cyclase activity, and low citronellal cyclase activity) [Siedenburg 2013]; W555K (site-directed mutagenesis, the mutant shows no squalene hopene cyclase activity, and low citronellal cyclase activity) [Siedenburg 2013]; W555L (site-directed mutagenesis, the mutant shows no squalene hopene cyclase activity, and low citronellal cyclase activity) [Siedenburg 2013]; W555M (site-directed mutagenesis, the mutant shows highly reduced squalene hopene cyclase activity, and low citronellal cyclase activity) [Siedenburg 2013]; W555N (site-directed mutagenesis, the mutant shows highly reduced squalene hopene cyclase activity, and moderate citronellal cyclase activity) [Siedenburg 2013]; W555P (site-directed mutagenesis, the mutant shows no squalene hopene cyclase activity, and low citronellal cyclase activity) [Siedenburg 2013]
Variants in Zymomonas mobilis: W555Q (site-directed mutagenesis, the mutant shows highly reduced squalene hopene cyclase activity, and low citronellal cyclase activity) [Siedenburg 2013]; W555R (site-directed mutagenesis, the mutant shows no squalene hopene cyclase activity, and low citronellal cyclase activity) [Siedenburg 2013]; W555S (site-directed mutagenesis, the mutant shows no squalene hopene cyclase activity, and low citronellal cyclase activity) [Siedenburg 2013]; W555T (site-directed mutagenesis, the mutant shows no squalene hopene cyclase activity, and higher citronellal cyclase activity) [Siedenburg 2013]; W555V (site-directed mutagenesis, the mutant shows no squalene hopene cyclase activity, and low citronellal cyclase activity) [Siedenburg 2013]; W555Y (site-directed mutagenesis, the mutant shows highly reduced squalene hopene cyclase activity,and higher citronellal cyclase activity) [Siedenburg 2013]; W555Y (W555 is essential for hopene formation but W555Y and W555F have enhanced citronellal cyclase activity. All muteins of position W555 show abolished or strongly reduced hopene-forming activity compared to wild-type protein. W555Y is the only mutein with low but significant residual SHC activity) [Siedenburg 2013]
Subunits in Zymomonas mobilis: x * 74100, SDS-PAGE [Siedenburg 2011]
Molecular weight in Zymomonas mobilis: 74100 Da (x * 74100, SDS-PAGE) [Siedenburg 2011]
pH optimum in Zymomonas mobilis: 6 [Siedenburg 2011]
Temperature optimum in Zymomonas mobilis: 30 °C [Siedenburg 2011]
Cloning in Zymomonas mobilis: DNA and amino acid sequence determination and analysis, sequence comparison, expression in Escherichia coli strain DH5alpha [Siedenburg 2011]; gene ZMO1548, genetic organization [Seitz 2012]
Application in Zymomonas mobilis: synthesis (cyclization of homofarnesol to ambroxan as well as the conversion of citronellal to 2-isopropenyl-5-methyl-cyclohexanol bythe isozyme SHC1 can be economically attractive, as both products are used in the flavour and fragrance industry) [Seitz 2012]
Names used in Zymomonas mobilis: SHC [Siedenburg 2011, Siedenburg 2013, Seitz 2013, Seitz 2012, Hammer 2012]; ZmoSHC1 [Seitz 2013, Seitz 2012]; squalene hopene cyclase [Hammer 2012]; ZmSHC1 [Hammer 2012]

Protein in Alicyclobacillus acidocaldarius subsp. acidocaldarius DSM 446: shc (P33247) [Eichhorn 2018, Ideno 2018, Syren 2016]
Natural substrates and products in Alicyclobacillus acidocaldarius subsp. acidocaldarius DSM 446: squalene -> hop-22(29)-ene [Eichhorn 2018, Ideno 2018, Syren 2016]; squalene + H2O -> hopan-22-ol [Eichhorn 2018, Ideno 2018, Syren 2016]
Substrates and products in Alicyclobacillus acidocaldarius subsp. acidocaldarius DSM 446: (E,E)-homofarnesol -> (-)-ambrox + (3aS,5aS,9aS,9bS)-3a,6,6,9a-tetramethyldodeca-hydronaphtho[2,1-b]furan [Eichhorn 2018]; (E,Z)-homofarnesol -> (4Z,7aS,11aS)-5,8,8,11a-tetramethyl-2,3,6,7,7a,8,9,10,11,11a-decahydrobenzo[b]oxonine + 9-epi-ambrox [Eichhorn 2018]; (3R)-2,3-oxidosqualene + H2O -> 3alpha-hydroxyhopene + 3alpha-hydroxyhopanol [Ideno 2018]; (3S)-2,3-oxidosqualene + H2O -> 3beta-hydroxyhopene + 3beta-hydroxyhopanol [Ideno 2018]; (2E,6E)-farnesol + H2O -> [(1S,4aS,8aS)-5,5,8a-trimethyl-2-methylidenedecahydronaphthalen-1-yl]methanol + [(1S,4aS,8aS)-2,5,5,8a-tetramethyl-1,4,4a,5,6,7,8,8a-octahydronaphthalen-1-yl]methanol + (1S,2R,4aS,8aS)-1-(hydroxymethyl)-2,5,5,8a-tetramethyldecahydronaphthalen-2-ol + (1S,2R,4aS,8aS)-1-(hydroxymethyl)-2-O-((2E,6E)-farnesyl)-2,5,5,8a-tetramethyldecahydronaphthalen-2-ol [Syren 2016]; 6,7-epoxygeraniol -> ? [Syren 2016]; beta-pinene + H2O -> alpha-pinene + terpinolene + 1-methyl-4-(propan-2-yl)cyclohexa-1,3-diene + camphene + 2-(4-methylcyclohexa-1,3-dien-1-yl)propan-2-ol + limonene [Syren 2016]; citronellal + H2O -> isopulegol + neo-isopulegol + iso-isopulegol [Syren 2016]; no activity with geraniol [Syren 2016]
Variants in Alicyclobacillus acidocaldarius subsp. acidocaldarius DSM 446: F129L (the mutant shows a (E,E)-homofarnesol conversion at 24 h of reaction which is comparable to the wild type enzyme) [Eichhorn 2018]; F129L/F601Y (the mutant shows lower (E,E)-homofarnesol conversion at 24 h of reaction compared to the wild type enzyme) [Eichhorn 2018]; F129L/M132R/I432T (the mutant shows much lower (E,E)-homofarnesol conversion at 24 h of reaction compared to the wild type enzyme) [Eichhorn 2018]; F129L/M132R/I432T/F601Y (the mutant shows much lower (E,E)-homofarnesol conversion compared to the wild type enzyme) [Eichhorn 2018]; F601Y (the mutant shows a (E,E)-homofarnesol conversion at 24 h of reaction which is comparable to the wild type enzyme) [Eichhorn 2018]; M132R/A224V/I432T (the mutant shows better (E,E)-homofarnesol conversion at 24 h of reaction compared to the wild type enzyme) [Eichhorn 2018]; M132R/I432T (the mutant shows better (E,E)-homofarnesol conversion at 24 h of reaction compared to the wild type enzyme) [Eichhorn 2018]; M132R/I432T/F601Y (the mutant shows much lower (E,E)-homofarnesol conversion at 24 h of reaction compared to the wild type enzyme) [Eichhorn 2018]; Q579H/F601Y (the mutant shows better (E,E)-homofarnesol conversion at 24 h of reaction compared to the wild type enzyme) [Eichhorn 2018]; T77A/I92V/F129L (the mutant shows better (E,E)-homofarnesol conversion at 24 h of reaction compared to the wild type enzyme) [Eichhorn 2018]; A306F (the mutant produces apolypodatetraene, gamma-polypodatetraene and neopolypoda-5(6),13,17,21-teraene from squalene and polypoda-8(9),13,17,21-tetraen-3a-ol, polypoda-7(8),13,17,21-tetraen-3alpha-ol and polypoda-7(8),13,17,21-tetraen-3beta-ol from a racemic mixture of (3S)-2,3-oxidosqualene and (3R)-2,3-oxidosqualene) [Ideno 2018]; A306T (the mutant produces (20R)-dammara-13(17),24-dien-3a-ol, (20R)-dammara-13(17),24-dien-3b-ol, (20R)-dammara-12(13),24-dien-3a-ol, (20R)-dammara-12(13),24-dien-3b-ol and (20R,24R)-17-epi-epoxydammarane from a racemic mixture of (3S)-2,3-oxidosqualene and (3R)-2,3-oxidosqualene) [Ideno 2018]; A306V (the mutant produces apolypodatetraene, dammara-13(17)-24-diene, gamma-polypodatetraene, (17E)(13aH)-malabarica-14(27),17,21-triene, (20R)-dammara-12(13),24-diene, (20R)-eupha-7(8),24-diene, (20S)-tirucalla-7(8),24-diene, and 17-epi-dammara-20(21),24-diene from squalene) [Ideno 2018]; D376C (inactive) [Syren 2016]; F365C (the mutant is able to convert geraniol into (S)-gamma-cyclogeraniol and cyclogeraniol hydrate) [Syren 2016]
Variants in Alicyclobacillus acidocaldarius subsp. acidocaldarius DSM 446: G600F (the mutant is able to convert geraniol into (S)-gamma-cyclogeraniol and cyclogeraniol hydrate) [Syren 2016]; I261A (the mutant exclusively converts (S)-citronellal to ( -)-iso-isopulegol isomer (1R,2S,5S)-5-methyl-2-(prop-1-en-2-yl)cyclohexan-1-ol with an 11times improved activity as compared to the wild type enzyme) [Syren 2016]; L607F (the mutant produces the farnesyl ether with 6times higher yield from farnesol than the wild type enzyme) [Syren 2016]; Y420W/G600F (the mutant produces selectively (1S)-3-(hydroxymethyl)-2,2-dimethyl-4-methylidenecyclohexan-1-ol from 6,7-epoxygeraniol with a conversion of up to 78%) [Syren 2016]
pH optimum in Alicyclobacillus acidocaldarius subsp. acidocaldarius DSM 446: 6 [Eichhorn 2018]
Temperature optimum in Alicyclobacillus acidocaldarius subsp. acidocaldarius DSM 446: 55 °C [Eichhorn 2018]
Cloning in Alicyclobacillus acidocaldarius subsp. acidocaldarius DSM 446: expressed in Escherichia coli BL21(DE3) cells [Eichhorn 2018]; expressed in Escherichia coli [Ideno 2018]
Names used in Alicyclobacillus acidocaldarius subsp. acidocaldarius DSM 446: SHC [Eichhorn 2018, Ideno 2018, Syren 2016]; squalene hopene cyclase [Eichhorn 2018]; squalene-hopene cyclase [Ideno 2018, Syren 2016]

Protein in Rhodopseudomonas palustris: studied in [Kleemann 1994, Siedenburg 2011, Siedenburg 2013]
Reaction and mechanism in Rhodopseudomonas palustris: squalene = hop-22(29)-ene (catalytic mechanism, the initial reaction catalyzed is the protonation of the terminal double bond of squalene. The conserved DXDD motif of SHCs is essential for this protonation reaction, overview) [Siedenburg 2011]
Natural substrates and products in Rhodopseudomonas palustris: squalene -> hop-22(29)-ene [Siedenburg 2011, Siedenburg 2013]; no activity with citronellal or isopulegol (2-isopropenyl-5-methyl-cyclohexanol) [Siedenburg 2013]
Substrates and products in Rhodopseudomonas palustris: squalene -> hop-22(29)-ene [Kleemann 1994]; the enzyme does not catalyze tetrahymanol formation. Substrate specificity, detailed overview [Siedenburg 2011]
Inhibitors (-) in Rhodopseudomonas palustris: HECAMEG (80% inactivation compared to CHAPS) [Kleemann 1994]; octylthiogucopyranoside (complete inactivation) [Kleemann 1994]; taurodeoxycholate (80% inactivation compared to CHAPS) [Kleemann 1994]; Triton-X100 (96% inhibition) [Kleemann 1994]; Zwittergent (80% inactivation compared to CHAPS) [Kleemann 1994]
Specific activity in Rhodopseudomonas palustris: 0.1487 µmol/min/mg [Kleemann 1994]
Function in Rhodopseudomonas palustris: evolution (structure-function relationships of squalene-hopene cyclases, the DXDD motif, which is typical for all squalene-hopene cyclases, overview) [Siedenburg 2011]; metabolism (the enzyme is involved in biosynthesis of hopanoids, members of a large group of cyclic triterpenoic compounds that have important functions in many prokaryotic and eukaryotic organisms) [Siedenburg 2011]; structure-function relationships of squalene-hopene cyclases, overview [Siedenburg 2011]
Localisation in Rhodopseudomonas palustris: membrane [Kleemann 1994]
Variants in Rhodopseudomonas palustris: F445C (site-directed mutagenesis, the mutant does not perform interconversion of citronellal and isopulegol) [Siedenburg 2013]
Subunits in Rhodopseudomonas palustris: x * 72300, SDS-PAGE [Siedenburg 2011]
Molecular weight in Rhodopseudomonas palustris: 70000 Da (SDS-PAGE) [Kleemann 1994]; 72300 Da (x * 72300, SDS-PAGE) [Siedenburg 2011]
pH optimum in Rhodopseudomonas palustris: 6.5 [Kleemann 1994, Siedenburg 2011]
pH range in Rhodopseudomonas palustris: 5-8 (no activity below pH 5 or above pH 8) [Kleemann 1994]; 5-8 (activity range) [Siedenburg 2011]
Temperature optimum in Rhodopseudomonas palustris: 30 °C [Kleemann 1994, Siedenburg 2011]
Storage in Rhodopseudomonas palustris: -20°C, stable for weeks [Kleemann 1994]; 6°C, stable for several days [Kleemann 1994]
Cloning in Rhodopseudomonas palustris: DNA and amino acid sequence determination and analysis, sequence comparison, expression in Escherichia coli strain DH5alpha [Siedenburg 2011]
Purification in Rhodopseudomonas palustris: 2000-fold [Kleemann 1994]
Names used in Rhodopseudomonas palustris: SHC [Siedenburg 2011, Siedenburg 2013]

Protein in Bradyrhizobium japonicum: studied in [Siedenburg 2011, Siedenburg 2013]
Reaction and mechanism in Bradyrhizobium japonicum: squalene = hop-22(29)-ene (catalytic mechanism, the initial reaction catalyzed is the protonation of the terminal double bond of squalene. The conserved DXDD motif of SHCs is essential for this protonation reaction, overview) [Siedenburg 2011]; squalene = hop-22(29)-ene (overall mechanism of the polycyclization reaction of SHCs and structures of squalene cyclization products, overview) [Siedenburg 2011]
Natural substrates and products in Bradyrhizobium japonicum: squalene -> hop-22(29)-ene [Siedenburg 2011, Siedenburg 2013]; no activity with citronellal or isopulegol (2-isopropenyl-5-methyl-cyclohexanol) [Siedenburg 2013]
Substrates and products in Bradyrhizobium japonicum: the enzyme also catalyzes 2,3-oxidosqualene cyclization, but no tetrahymanol formation. Substrate specificity, detailed overview [Siedenburg 2011]; citronellal -> isopulegol (activity of mutant F447C, not of the wild-type enzyme; product: i.e. 2-isopropenyl-5-methyl-cyclohexanol) [Siedenburg 2013]
Function in Bradyrhizobium japonicum: evolution (structure-function relationships of squalene-hopene cyclases, the DXDD motif, which is typical for all squalene-hopene cyclases, overview) [Siedenburg 2011]; evolution (enzyme distribution in the different taxa, overview) [Siedenburg 2011]; metabolism (the enzyme is involved in biosynthesis of hopanoids, members of a large group of cyclic triterpenoic compounds that have important functions in many prokaryotic and eukaryotic organisms) [Siedenburg 2011]; metabolism (the enzyme converts squalene to tetrahymanol, EC 4.2.1.123, to hopene, EC 5.4.99.17, and to hopanol, EC 4.2.1.129, pathway overview) [Siedenburg 2011]; structure-function relationships of squalene-hopene cyclases, overview [Siedenburg 2011]; structure-function relationships of SHCs, active site structure, overview [Siedenburg 2011]
Variants in Bradyrhizobium japonicum: F447C (site-directed mutagenesis, the mutant performs interconversion of citronellal and isopulegol) [Siedenburg 2013]
Subunits in Bradyrhizobium japonicum: x * 76300, SDS-PAGE [Siedenburg 2011]; x * 76300, about, sequence calculation [Siedenburg 2011]
Molecular weight in Bradyrhizobium japonicum: 76300 Da (x * 76300, SDS-PAGE) [Siedenburg 2011]; 76300 Da (x * 76300, about, sequence calculation) [Siedenburg 2011]
pH optimum in Bradyrhizobium japonicum: 6.5 [Siedenburg 2011]
Temperature optimum in Bradyrhizobium japonicum: 28 °C [Siedenburg 2011]
Cloning in Bradyrhizobium japonicum: DNA and amino acid sequence determination and analysis, sequence comparison, expression in Escherichia coli strain DH5alpha [Siedenburg 2011]
Names used in Bradyrhizobium japonicum: SHC [Siedenburg 2011, Siedenburg 2013]; squalene-hopene cyclase [Siedenburg 2011]

References:
[Dang 2000] Dang, T.; Prestwich, G.D. Site-directed mutagenesis of squalene-hopene cyclase: altered substrate specificity and product distribution (2000), Chem. Biol., 7, 643-649.
[Douka 2001] Douka, E.; Koukkou, A.; Drainas, C.; Grosdemange-Billiard, C.; Rohmer, M. Structural diversity of the triterpenic hydrocarbons from the bacterium Zymomonas mobilis: the signature of defective squalene cyclization by the squalene/hopene cyclase (2001), FEMS Microbiol. Lett., 199, 247-251.
[Feil 1996] Feil, C.; Suessmuth, R.; Jung, G.; Poralla, K. Site-directed mutagenesis of putative active-site residues in squalene-hopene cyclase (1996), Eur. J. Biochem., 242, 51-55.
[Full 2000] Full, C.; Poralla, K. Conserved Tyr residues determine functions of Alicyclobacillus acidocaldarius squalene-hopene cyclase (2000), FEMS Microbiol. Lett., 183, 221-224.
[Hoshino 2000] Hoshino, T.; Kouda, M.; Abe, T.; Sato, T. Functional analysis of Phe605, a conserved aromatic amino acid in squalene-hopene cyclases (2000), Chem. Commun. (Camb.), 2000, 1485-1486.
[Hoshino 2002] Hoshino, T.; Sato, T. Squalene-hopene cyclase: catalytic mechanism and substrate recognition (2002), Chem. Commun. (Camb.), 2000, 291-301.
[Kleemann 1994] Kleemann, G.; Kellner, R.; Poralla, K. Purification and properties of the squalene-hopene cyclase from Rhodopseudomonas palustris, a purple non-sulfur bacterium producing hopanoids and tetrahymanol (1994), Biochim. Biophys. Acta, 1210, 317-320.
[Ochs 1990] Ochs, D.; Tappe, C.H.; Gaertner, P.; Kellner, R.; Poralla, K. Properties of purified squalene-hopene cyclase from Bacillus acidocaldarius (1990), Eur. J. Biochem., 194, 75-80.
[Sato 1999a] Sato, T.; Hoshino, T. Functional analysis of the DXDDTA motif in squalene-hopene cyclase by site-directed mutagenesis experiments: initiation site of the polycyclization reaction and stabilization site of the carbocation intermediate of the initially cyclized A-ring (1999), Biosci. Biotechnol. Biochem., 63, 2189-2198.
[Sato 1999b] Sato, T.; Hoshino, T. Kinetic studies on the function of all the conserved tryptophans involved inside and outside the QW motifs of squalene-hopene cyclase: stabilizing effect of the protein structure against thermal denaturation (1999), Biosci. Biotechnol. Biochem., 63, 1171-1180.
[Sato 2002] Sato, T.; Sasahara, S.; Yamakami, T.; Hoshino, T. Functional analyses of Tyr420 and Leu607 of Alicyclobacillus acidocaldarius squalene-hopene cyclase. Neoachillapentaene, a novel triterpene with the 1,5,6-trimethylcyclohexene moiety produced through folding of the constrained boat structure (2002), Biosci. Biotechnol. Biochem., 66, 1660-1670.
[Schmidt 1989] Schmidt, A.; Bringer-Meyer, S.; Poralla, K.; Sahm, H. Influence of ethanol on the activities of 3-hydroxy-3-methylglutaryl-coenzyme A-reductase and squalene-hopene-cyclase in Zymomonas mobilis (1989), Appl. Microbiol. Biotechnol., 30, 170-175.
[Seckler 1986] Seckler, B.; Poralla, K. Characterization and partial purification of squalene-hopene cyclase from Bacillus acidocaldarius (1986), Biochim. Biophys. Acta, 881, 356-363.
[Wendt 1999] Wendt, K.U.; Lenhart, A.; Schulz, G.E. The structure of the membrane protein squalene-hopene cyclase at 2.0.ANG. resolution (1999), J. Mol. Biol., 286, 175-187.
[Sato 2004] Sato, T.; Kouda, M.; Hoshino, T. Site-directed mutagenesis experiments on the putative deprotonation site of squalene-hopene cyclase from Alicyclobacillus acidocaldarius (2004), Biosci. Biotechnol. Biochem., 68, 728-738.
[Reinert 2004] Reinert, D.J.; Balliano, G.; Schulz, G.E. Conversion of squalene to the pentacarbocyclic hopene (2004), Chem. Biol., 11, 121-126.
[Cravotto 2004] Cravotto, G.; Balliano, G.; Tagliapietra, S.; Palmisano, G.; Penoni, A. Umbelliferone aminoalkyl derivatives, a new class of squalene-hopene cyclase inhibitors (2004), Eur. J. Med. Chem., 39, 917-924.
[Lenhart 2003] Lenhart, A.; Reinert, D.J.; Aebi, J.D.; Dehmlow, H.; Morand, O.H.; Schulz, G.E. Binding structures and potencies of oxidosqualene cyclase inhibitors with the homologous squalene-hopene cyclase (2003), J. Med. Chem., 46, 2083-2092.
[Rocco 2003] Rocco, F.; Bosso, S.O.; Viola, F.; Milla, P.; Roma, G.; Grossi, G.; Ceruti, M. Conjugated methyl sulfide and phenyl sulfide derivatives of oxidosqualene as inhibitors of oxidosqualene and squalene-hopene cyclases (2003), Lipids, 38, 201-207.
[Ceruti 2005] Ceruti, M.; Balliano, G.; Rocco, F.; Lenhart, A.; Schulz, G.E.; Castelli, F.; Milla, P. Synthesis and biological activity of new iodoacetamide derivatives on mutants of squalene-hopene cyclase (2005), Lipids, 40, 729-735.
[Nakano 2004] Nakano, S.; Ohashi, S.; Hoshino, T. Squalene-hopene cyclase: insight into the role of the methyl group on the squalene backbone upon the polycyclization cascade. Enzymatic cyclization products of squalene analogs lacking a 26-methyl group and possessing a methyl group at C7 or C11 (2004), Org. Biomol. Chem., 2, 2012-2022.
[Morikubo 2006] Morikubo, N.; Fukuda, Y.; Ohtake, K.; Shinya, N.; Kiga, D.; Sakamoto, K.; Asanuma, M.; Hirota, H.; Yokoyama, S.; Hoshino, T. Cation-pi interaction in the polyolefin cyclization cascade uncovered by incorporating unnatural amino acids into the catalytic sites of squalene cyclase (2006), J. Am. Chem. Soc., 128, 13184-13194.
[Tanaka 2006] Tanaka, H.; Noma, H.; Noguchi, H.; Abe, I. Enzymatic formation of pyrrole-containing novel cyclic polyprenoids by bacterial squalene:hopene cyclase (2006), Tetrahedron Lett., 47, 3085-3089.
[Schwab 2008] Schwab, F.; van Gunsteren, W.F.; Zagrovic, B. Computational study of the mechanism and the relative free energies of binding of anticholesteremic inhibitors to squalene-hopene cyclase (2008), Biochemistry, 47, 2945-2951.
[Hoshino 2009] Hoshino, T.; Kumai, Y.; Sato, T. Reviewing the polyolefin cyclization reaction of the C(35) polyprene catalyzed by squalene-hopene cyclase (2009), Chemistry, 15, 2091-2100.
[Ermondi 2008] Ermondi, G.; Caron, G. GRIND-based 3D-QSAR to predict inhibitory activity for similar enzymes, OSC and SHC (2008), Eur. J. Med. Chem., 43, 1462-1468.
[Cheng 2009] Cheng, J.; Hoshino, T. Cyclization cascade of the C33-bisnorheptaprenoid catalyzed by recombinant squalene cyclase (2009), Org. Biomol. Chem., 7, 1689-1699.
[Siedenburg 2011] Siedenburg, G.; Jendrossek, D. Squalene-hopene cyclases (2011), Appl. Environ. Microbiol., 77, 3905-3915.
[Siedenburg 2013] Siedenburg, G.; Breuer, M.; Jendrossek, D. Prokaryotic squalene-hopene cyclases can be converted to citronellal cyclases by single amino acid exchange (2013), Appl. Microbiol. Biotechnol., 97, 1571-1580.
[Seitz 2013] Seitz, M.; Syren, P.; Steiner, L.; Klebensberger, J.; Nestl, B.; Hauer, B. Synthesis of heterocyclic terpenoids by promiscuous squalene-hopene cyclases (2013), ChemBioChem, 14, 436-439.
[Hammer 2013] Hammer, S.C.; Syren, P.O.; Seitz, M.; Nestl, B.M.; Hauer, B. Squalene hopene cyclases: highly promiscuous and evolvable catalysts for stereoselective CC and CX bond formation (2013), Curr. Opin. Chem. Biol., 17, 293-300.
[Seitz 2012] Seitz, M.; Klebensberger, J.; Siebenhaller, S.; Breuer, M.; Siedenburg, G.; Jendrossek, D.; Hauer, B. Substrate specificity of a novel squalene-hopene cyclase from Zymomonas mobilis (2012), J. Mol. Catal. B, 84, 72-77.
[Yonemura 2012] Yonemura, Y.; Ohyama, T.; Hoshino, T. Chemo-enzymatic syntheses of drimane-type sesquiterpenes and the fundamental core of hongoquercin meroterpenoid by recombinant squalene-hopene cyclase (2012), Org. Biomol. Chem., 10, 440-446.
[Hammer 2012] Hammer, S.; Dominicus, J.; Syrén, P.; Nestl, B.; Hauer, B. Stereoselective Friedel-Crafts alkylation catalyzed by squalene hopene cyclases (2012), Tetrahedron, 68, 7624-7629.
[Eichhorn 2018] Eichhorn, E.; Locher, E.; Guillemer, S.; Wahler, D.; Fourage, L.; Schilling, B. Biocatalytic process for (-)-ambrox production using squalene hopene cyclase (2018), Adv. Synth. Catal., 360, 2339-2351 .
[Ideno 2018] Ideno, N.; Umeyama, S.; Watanabe, T.; Nakajima, M.; Sato, T.; Hoshino, T. Alicyclobacillus acidocaldarius squalene-hopene cyclase the critical role of steric bulk at Ala306 and the first enzymatic synthesis of epoxydammarane from 2,3-oxidosqualene (2018), ChemBioChem, 19, 1873-1886 .
[Bastian 2017] Bastian, S.; Hammer, S.; Kreί, N.; Nestl, B.; Hauer, B. Selectivity in the cyclization of citronellal introduced by squalene hopene cyclase variants (2017), ChemCatChem, 9, 4364-4368 .
[Kaneko 2018] Kaneko, I.; Terasawa, Y.; Hoshino, T. Squalene-hopene cyclase mechanistic insights into the polycyclization cascades of squalene analogs bearing ethyl and hydroxymethyl groups at the C-2 and C-23 positions (2018), Chemistry, 24, 11139-11157 .
[Steudle 2015] Steudle, A.K.; Nestl, B.M.; Hauer, B.; Stubenrauch, C. Activity of squalene-hopene cyclases in bicontinuous microemulsions (2015), Colloids Surf. B Biointerfaces, 135, 735-741 .
[Syren 2016] Syren, P.O.; Henche, S.; Eichler, A.; Nestl, B.M.; Hauer, B. Squalene-hopene cyclases-evolution, dynamics and catalytic scope (2016), Curr. Opin. Struct. Biol., 41, 73-82 .
[Takahashi 2018] Takahashi, K.; Sasaki, Y.; Hoshino, T. Squalene-hopene cyclase on the polycyclization reactions of squalene analogues bearing ethyl groups at positions C-6, C-10, C-15, and C-19 (2018), Eur. J. Org. Chem., 2018, 1477-1490 .
[Hammer 2015] Hammer, S.C.; Marjanovic, A.; Dominicus, J.M.; Nestl, B.M.; Hauer, B. Squalene hopene cyclases are protonases for stereoselective Bronsted acid catalysis (2015), Nat. Chem. Biol., 11, 121-126 .
[Cheng 2016] Cheng, J.; Nakano, C.; Shi, G.L.; Hoshino, T. Further insight into polycyclization cascades of acyclic geranylfarnesol and its acetate by squalene-hopene cyclase from Alicyclobacillus acidocaldarius (2016), Nat. Prod. Commun., 11, 163-167 .